Organism: Gadus morhua (Atlantic cod)

Sub-pathway: D-glyceraldehyde 3-phosphate and glycerone phosphate from D-glucose
Step 4 of 4: Fructose-bisphosphate aldolase A, gene ALDOA, UniProt P86980, EC 4.1.2.13
  beta-D-fructose 1,6-bisphosphate <=> D-glyceraldehyde 3-phosphate + dihydroxyacetone phosphate [RHEA:14729]
  Evidence for the pathway: by similarity

Sub-pathway: pyruvate from D-glyceraldehyde 3-phosphate
Step 4 of 5: Beta-enolase, gene ENO3, UniProt B3A0L6, EC 4.2.1.11
  (2R)-2-phosphoglycerate <=> phosphoenolpyruvate + H2O [RHEA:10164]
  Cofactors: Mg(2+)
  Location: Cytoplasm
  Function: Enolase that catalyzes the conversion of 2-phosphoglycerate to phosphoenolpyruvate in glycolysis and the reverse reaction in gluconeogenesis. Appears to have a function in striated muscle development and regeneration.
  Evidence for the pathway: by similarity

Pathway: glycolysis (carbohydrate degradation) in Gadus morhua (Atlantic cod).
